Relations of Homo sapiens PIK3CA in PANTHER, through Pathway Commons
These relations were computed from reaction records, so a cited paper may support only one of the underlying steps.

PIK3CA catalyses a step that precedes the step catalysed by INPP5A [PMID 2174051, 7624799, 7713498, 8246984, 9113989, 10358929 and 2 more]; INPPL1 [PMID 1374684, 1381348, 1652056, 2174051, 2466336, 2833705 and 171 more].